UMP biosynthesis via salvage pathway in Xanthomonas campestris pv. campestris (strain 8004)

Class: Pyrimidine metabolism

Sub-pathway: UMP from uracil
Step 1 of 1: Uracil phosphoribosyltransferase, gene upp (XC_1728), UniProt Q4UVY0, EC 2.4.2.9
  UMP + diphosphate = 5-phospho-alpha-D-ribose 1-diphosphate + uracil [RHEA:13017]
  Cofactors: Mg(2+)
  Regulation: Allosterically activated by GTP.
  Function: Catalyzes the conversion of uracil and 5-phospho-alpha-D-ribose 1-diphosphate (PRPP) to UMP and diphosphate.
  Evidence for the pathway: by sequence model
